Kinetic measurements of one enzymatic reaction
Aeropyrum pernix: cysteine synthase (EC 2.5.1.47).
  - forward direction; rate law Ping Pong Bi Bi; recombinant; pH 6.1, 85 °C; concentration(O-Acetyl-L-serine) 0.005 to 0.03 M, Km(Thiosulfate) 0.021 M, kcat 24 s^-1, Km(O-Acetyl-L-serine) 0.013 M, concentration(unknown compound) 0.01 mg/ml, concentration(Thiosulfate) 0.005 to 0.03 M
Salmonella typhimurium: cysteine synthase (EC 2.5.1.47), cysM (P29848). Source: Enzymatic proof for the identity of the S-sulfocysteine synthase and cysteine synthase B of Salmonella typhimurium (PMID 6373737).
  - forward direction; cofactor Pyridoxal phosphate; rate law Sequential; pH 7.2, 30 °C; Km(O-Acetyl-L-serine) 0.009 M, concentration(Thiosulfate) 0.0015 to 0.006 M, Km(Thiosulfate) 0.0027 M, Vmax 0.005217 katal g^-1, concentration(O-Acetyl-L-serine) 0.002 to 0.02 M

Reaction: O-Acetyl-L-serine + Thiosulfate <-> Acetate + S-Sulfo-L-cysteine (SABIO-RK)